FORMATE transport in Acinetobacter baumannii AYE
Subsystem of Curated model of A. baumannii AYE (BioModels MODEL2406250007), a genome-scale metabolic model of Acinetobacter baumannii AYE. It holds 1 reaction.

1. Formate transport via diffusion (FORt)
   Formate [extracellular space] -> Formate [cytosol]